Organism: Saccharomyces cerevisiae S288C
Assembly: Heterodimer

Components:
- IRC25 (Proteasome chaperone 3, UniProt Q07951), 1 copy
- POC4 (Proteasome chaperone 4, UniProt Q12245), 1 copy

PDB structures: 2Z5B
Evidence: physical interaction evidence used in manual assertion (ECO:0000353); intact:EBI-15686264
References: PMID 18278057, PMID 35451017, PMID 17707236

Complex: PBA3-PBA4 proteasomal chaperone complex
Complex Portal accession: CPX-8172
Also called: Dmp1-Dmp2 complex; POC3-POC4 chaperone complex

Chaperone complex with a role in the early stage assembly of the 26S proteasome (CPX-2262). Binds to the bottom of the alpha ring as it assembles, on the opposite side to the PBA1-PBA2 complex (CPX-8171) and is assumed to enforce the proper configuration of the ring and prevent the premature binding of other complexes which interact with the core barrel-shaped chamber. PBA3-PBA4 appears to disengage shortly after completion of the alpha-ring.

Gene Ontology: chaperone complex (GO:0101031); proteasome core complex assembly (GO:0080129); proteasome binding (GO:0070628)